Dicloxacillin Drug Metabolism Action Pathway (SMP0142939, PW144607)

Organism: Homo sapiens
Category: Metabolite Pathway / Drug Action

Compounds and other labels in the diagram:
Dicloxacillin